TRAC (Homo sapiens): relations recorded in NCI Pathway Interaction Database
These relations were computed from reaction records, so a cited paper may support only one of the underlying steps.

TRAC catalyses a step that follows the step catalysed by AGT [PMID 1883394, 8125934, 9846481, 10677043, 11287959, 11355880 and 11 more]; PTP4A3 [PMID 1883394, 8125934, 9846481, 10677043, 11287959, 11355880 and 11 more].